Pathway figure: P53 family member p73 in the regulation of cell stress response
Paper: The p53 family member p73 in the regulation of cell stress response. Julian M. Rozenberg, et al. Biol Direct. 2021;16:23. PMC8577020, F1
Automatic matches of the figure's words to Homo sapiens gene names (unchecked): BAX, ATR, ATM, E2F1, YAP1, COX4I1, GADD45A, RAD51, BRCA2, CCNB1

Caption: DNA damage response and cell signaling pathways that regulate p73 activity. Arrows represent activation of the pathway, and brakes highlight repression of the activity. In pink are signaling that promote and in light blue are signaling that repress p73 mediated response to the DNA damage. In orange are signaling that promote and in blue are signaling that repress cell cycle progression. A DNA damage response induces ATM/ATR/c-Abl complex formation on DNA that leads to Tyr-99 phosphorylation of p73 [–] or ATM/ATR mediated activation of Chk1/2-E2F1 signaling cascade [] and Yap mediated p73 activation []. In turn, TAp73/p53 mediated DNp73 induction repress ATM/ATR activation [], and repress pro-apoptotic p53/p73 responsive genes [], providing a negative feedback loop mechanism facilitating de-activation of the pathway upon DNA repair. Activation of the p73 by DNA damage halts cell cycle progression at checkpoints
